Ebna1bp2: innate immunity interactions
Curated in InnateDB. Organism: Mus musculus.

- Eed interacts with Ebna1bp2 (physical association). coimmunoprecipitation, stem cell, embryo, PMID 24457600; affinity chromatography technology, PMID 24457600